Uncharacterized HTH-type transcriptional regulator YidL (yidL, b3680, UniProt P31449)

Organism: Escherichia coli K-12 MG1655
General function: transcription, DNA-templated

Gene Ontology
Function: sequence-specific DNA binding; sequence-specific DNA binding transcription factor activity; transcription, DNA-templated